EC 2.6.1.76, diaminobutyrate---2-oxoglutarate transaminase (SABIO-RK enzyme)
Other names: L-2,4-diaminobutanoate:2-oxoglutarate 4-aminotransferase; L-2,4-diaminobutyrate:2-ketoglutarate 4-aminotransferase; 2,4-diaminobutyrate 4-aminotransferase; diaminobutyrate aminotransferase; DABA aminotransferase; DAB aminotransferase; EctB; diaminibutyric acid aminotransferase; L-2,4-diaminobutyrate:2-oxoglutarate 4-aminotransferase
Class: Transferases > Transferring nitrogenous groups > Transaminases (aminotransferases)

Reactions measured:
- L-Glutamate + L-Aspartate 4-semialdehyde <-> 2-Oxoglutarate + L-2,4-Diaminobutanoate